SynGO synapse annotation of Itpka
Organism: Rattus norvegicus
Type: Gene Ontology causal activity model
Rationale: Fig.1: "IP3K-A accumulates in dendritic spines upon LTP induction" Fig.2: "IP3K-A promotes dendritic spine formation" - "Following transfection of IP3K-A-siRNA in combination with GFP-expressing vectors into DIV 22 hippocampal neurons, GFP+ neurons exhibited markedly reduced IP3K-A expression (Figure 2A). Quantification revealed that the density of dendritic spines was also greatly reduced in IP3K-A-siRNA-transfected/GFP+ neurons when compared with control-siRNA-transfected/GFP+ neurons (t=14.17, df=52, p<.0001)." Fig.3: "IP3K-A influences actin dynamics and binds directly to only activated Rac1" Fig.4: "Rac1 activity is essential for IP3K-A to exert its effects on dendritic spines" - "When HeLa cells were treated with a Rac1-specific inhibitor (NSC23766) filopodia formation induced by GFP-IP3K-A was blocked, suggesting that Rac1 activity is essential for IP3K-A's effects on cellular actin (Figure 4A)." Fig.6: "IP3K-A recruits activated Rac1 onto F-actin fibers" - "Furthermore, p-PAK-IRs were dramatically merged with overexpressed GFP-IP3K-A signals, which are localized on the F-actin in the head of dendritic protrusions (Figure 3A and Figure 6C), suggesting that IP3K-A-dependent targeting of activated Rac onto F-actin cytoskeleton also occurs in neurons." Fig.7: "IP3K-A knockout mice show defects in LTP and actin dynamics in dentate gyrus" - "we examined whether adult IP3K-A KO mice have defects in neural activation-induced accumulation of F-actin and PAK1 in the synaptic area of dentate gyrus (DG). Following tetanic stimulation in the perforant path of 3-month-old mice, we observed less PAK1 and F-actin in MML and OML of the DG in KO mice when compared with littermate controls (t=43.81, df=4, p<.0001 for PAK1; t=8.50, df=4, p<.001 for F-actin) (Figures 7A and 7B), suggesting that IP3K-A plays an essential role in activated Rac targeting as well as in activity-dependent actin dynamics in DG neurons in vivo.". Experimental description: - "Cell culture: The rat hippocampus (embryonic, 18.5 days) was dissected..." - "To construct pEGFP-tagged wild-type and deletion and point mutants of IP3K-A (Genbank access #NM-031045)" --> rat - Fig.7: "IP3K-A knockout mice"

Annotated activities:
1. activity of Itpka [PMID 19890013]
   part of: modification of postsynaptic actin cytoskeleton (occurs in glutamatergic synapse (part of hippocampal formation)) [PMID 19890013]

Gene products: Itpka